3-{[(2E)-4-amino-4-oxobut-2-enoyl]amino}-L-alanine (cpd31564) in ModelSEED biochemistry

formula C7H11N3O4, charge 0, mass 201.182; SMILES NC(=O)/C=C/C(=O)NC[C@H]([NH3+])C(=O)[O-]; InChIKey TXNRYTCUNXUNFH-QPHDTYRISA-N

Synonyms: (2S)-3-{[(2E)-4-amino-4-oxobut-2-enoyl]amino}-2-azaniumylpropanoate; N-3-fumaramoyl-(S)-2,3-diaminopropanoate; N-3-fumaramoyl-L-2,3-diaminopropanoate; N-3-fumaramoyl-L-2,3-diaminopropanoic acid; N(3)-fumaramoyl-(S)-2,3-diaminopropanoate; Nbeta-fumaramoyl-2,3-diaminopropanoate; Nbeta-fumaramoyl-DAP

MetaCyc CPD-18312; ChEBI 84331

Formed in:
- H2O + ATP + L-Glutamine + N3-fumaramoyl-L-2,3-diaminopropanoate <=> PPi + AMP + L-Glutamate + H+ + 3-{[(2E)-4-amino-4-oxobut-2-enoyl]amino}-L-alanine (rxn45084)
Consumed in:
- ATP + L-Leucine + 3-{[(2E)-4-amino-4-oxobut-2-enoyl]amino}-L-alanine <=> ADP + Phosphate + H+ + N-[(2S)-3-{[(2E)-4-amino-4-oxobut-2-enoyl]amino}-2-methylpropanoyl]-L-leucine (rxn40843, EC 6.3.2.47)
- ATP + L-Isoleucine + 3-{[(2E)-4-amino-4-oxobut-2-enoyl]amino}-L-alanine <=> ADP + Phosphate + H+ + N-[(2S)-3-{[(2E)-4-amino-4-oxobut-2-enoyl]amino}-2-methylpropanoyl]-L-isoleucine (rxn41705)
- ATP + 3-{[(2E)-4-amino-4-oxobut-2-enoyl]amino}-L-alanine => PPi + N-3-fumaramoyl-(S)-2,3-diaminopropanoyl-adenylate (rxn43408)
- ATP + L-Valine + 3-{[(2E)-4-amino-4-oxobut-2-enoyl]amino}-L-alanine <=> ADP + Phosphate + H+ + N-[(2S)-3-{[(2E)-4-amino-4-oxobut-2-enoyl]amino}-2-methylpropanoyl]-L-valine (rxn45377)